Pathway figure: Lysosomal Interaction of Akt with Phafin2: A Critical Step in the Induction of Autophagy
Paper: Lysosomal Interaction of Akt with Phafin2: A Critical Step in the Induction of Autophagy. Mami Matsuda-Lennikov, et al. PLoS One. 2014;9(1):e79795. PMC3885392, Figure 5
Candidate Homo sapiens genes, from OCR of the figure and alias matching: PLEKHF2, AKT1, AKT2, AKT3

Caption: PI3K-Akt pathway that mediates anti-apoptotic signal is suggested to play an important role in the regulation of autophagy in mammalian cells. However, molecular mechanisms by which Akt signal regulates autophagy are largely unknown. In this study, we demonstrated that the presence of both Akt and Phafin2 on the lysosome is critical in the induction of autophagy via interaction of lysosomal PtdIns(3)P in mammalian cells. Akt-Phafin2 functional interaction not only clarifies the molecular basis of the PI3K-Akt signaling pathway in the regulation of autophagy, but also shows how 3-MA (3-methyladenine), a widely used autophagy inhibitor, inhibits autophagy in mammalian cells at molecular levels. It has been suggested that Akt activation prevents induction of autophagy, however, the roles of Akt in the regulation of autophagy induction is not clear. Hence, the current studies add a new twist to the molecular regulation of autophagy via PI3K-Akt signaling pathways in mammalian cells.
